YHAV-DEGRADATION-SUBSTRATE-MRNA (cpd28362) in ModelSEED biochemistry

Synonyms: YhaV endonuclease degradation substrate mRNA

MetaCyc YHAV-DEGRADATION-SUBSTRATE-MRNA

Consumed in:
- YHAV-DEGRADATION-SUBSTRATE-MRNA <=> 2 ssRNAs (rxn26427, EC 3.1.26.1)
- H2O + YHAV-DEGRADATION-SUBSTRATE-MRNA <=> 2 mRNA-Fragments (rxn45248)